Organism: Paracoccus denitrificans PD1222
Source: RegPrecise 3
Regulator type: Transcription factor
Regulation mode: repressor (activator)
Size: 12 genes in 6 operons
Method: comparative genomics reconstruction; positions are relative to the first gene's start codon

Regulated operons:
- araX. Site: CCAGAGTTTTTCAATCAAC at -81 (score 3.8). Genes: araX (Pden_1138): Iron-regulated transcriptional regulator, AraC family.
- fecB-fecC-fecD-fecE. Site: TCCTATTCTTTTTGTCGGA at -128 (score 4.1). Genes: fecB (Pden_3522): ABC-type Fe3+-hydroxamate transport system, periplasmic component; fecC (Pden_3523): ABC-type Fe3+-siderophore transport system, permease component; fecD (Pden_3524): ABC-type Fe3+-siderophore transport system, permease component; fecE (Pden_3525): ABC Fe+3-siderophore transporter, ATPase subunit.
- fhuA-fhuD-fhuB-fhuC. Site: CCTGAGTTAATAGCTCGGA at 24 (score 4.3). Genes: fhuA (Pden_1139): Ferric hydroxamate outer membrane receptor FhuA; fhuD (Pden_1140): Ferric hydroxamate ABC transporter (TC 3.A.1.14.3), periplasmic substrate binding protein FhuD; fhuB (Pden_1141): Ferric hydroxamate ABC transporter (TC 3.A.1.14.3), permease component FhuB; fhuC (Pden_1142): Ferric hydroxamate ABC transporter (TC 3.A.1.14.3), ATP-binding protein FhuC.
- hmuR. Site: ATTGACAGTTTTACTAAGA at -89 (score 4.1). Genes: hmuR (Pden_4201): TonB-dependent hemin , ferrichrome receptor.
- RSP_3417. Site: TCCGACAAAAAGAATAGGA at -164 (score 4.1). Genes: RSP_3417 (Pden_3521): Ferrichrome-iron receptor.
- hemP. Site: TCCTAGGAAATTTGTCAGG at -53 (score 4.3). Genes: hemP (Pden_4141): Hemin uptake protein HemP.

Regulon: IscR regulon
Biological process: Iron-sulfur cluster biogenesis; Iron homeostasis
Effector: Iron-sulfur cluster redox state; Iron ion, (Fe2+)
Regulator family: Rrf2
Regulator locus tag: Pden_2958
Regulog: IscR - Rhodobacterales
